Ligand: AZD9272
Type: synthetic organic

Targets:
1. mGlu5 receptor [GRM5] (allosteric modulator, negative; pIC50 8.1; human; PMID 23046966)
2. mGlu5 receptor [GRM5] (allosteric modulator, negative; pKi 8.4; human; PMID 23046966)